SYNE1: pathway-derived functional interactions
Reactome functional interaction network. Organism: Homo sapiens.

SYNE1 is acted on by [expression control] YY1.
SYNE1 is functionally linked, without direction, to [same complex, shared input] ACD, H3-4, H4C1, LMNA, LMNB1, POT1, RAD21, REC8, SMC1A, SMC1B, SMC3, STAG1, STAG2, STAG3, SUN1, SUN2, SYCP2, SYCP3, SYNE2, TERF1, TERF2, TERF2IP, TINF2.